L-Carnitine Degradation I (SMP0002051, PW002037)

Organism: Escherichia coli
Category: Metabolite Pathway / Metabolic

Summary:
L-Carnitine can stimulate anaerobic growth of E.coli when exogenous electron acceptors (i.e. nitrate, etc.) are absent. During anaerobic growth, E.coli can reduce L-carnitine to γ-butyrobetaine by CoA-linked intermediates when carbon and nitrogen are present in the system. Therefore, L-carnitine may act as external electron acceptor for anaerobic growth as well as generation of an osmoprotectant for cell.

Proteins:
Probable crotonobetaine/carnitine-CoA ligase (caiC, P31552); Crotonobetainyl-CoA:carnitine CoA-transferase (caiB, P31572); Carnitinyl-CoA dehydratase (caiD, P31551); Crotonobetainyl-CoA dehydrogenase (caiA, P60584)

Metabolites:
3-Dehydroxycarnitine; Adenosine monophosphate; Adenosine triphosphate; Coenzyme A; Crotonobetainyl-CoA; L-Carnitine; L-Carnitinyl-CoA; Water; diphosphate; oxidized electron acceptor; reduced electron acceptor; γ-Butyrobetainyl-CoA

Steps:
1. Coenzyme A + L-Carnitine + Adenosine triphosphate => L-Carnitinyl-CoA + Adenosine monophosphate + diphosphate; catalyst: Probable crotonobetaine/carnitine-CoA ligase (caiC); EC 6.2.1.-
2. L-Carnitinyl-CoA => Crotonobetainyl-CoA + Water; catalyst: Carnitinyl-CoA dehydratase (caiD); EC 4.2.1.149
3. Crotonobetainyl-CoA + reduced electron acceptor => γ-Butyrobetainyl-CoA + oxidized electron acceptor; catalyst: Crotonobetainyl-CoA dehydrogenase (caiA); EC 1.3.99.-
4. γ-Butyrobetainyl-CoA + L-Carnitine => L-Carnitinyl-CoA + 3-Dehydroxycarnitine; catalyst: γ-butyrobetainyl-CoA:carnitine CoA transferase (caiB); EC 2.8.3.21

References:
PMID 7815937, PMID 1630901, PMID 9278503, PMID 8188598